Regulon: GntR regulon
Organism: Comamonas testosteroni KF-1
Source: RegPrecise 3
Regulator type: Transcription factor
Regulation mode: repressor
Size: 7 genes in 2 operons
Method: comparative genomics reconstruction; positions are relative to the first gene's start codon
Biological process: Gluconate utilization
Effector: Gluconate
Regulator family: LacI
Regulator locus tag: CtesDRAFT_0562
Regulog: GntR - Comamonadaceae

Regulated operons:
- gntK-gntY-gntZ-gntX-edd-eda. Sites: TTATGATAGCGCTATCCGGA at -147 (score 6); ATCGGATAGCGCTATCCAAA at -21 (score 6.3). Genes: gntK (CtesDRAFT_0561): Thermoresistant gluconokinase (EC 2.7.1.12); gntY (CtesDRAFT_0560): Predicted gluconate TRAP family transporter, DctQ subunit; gntZ (CtesDRAFT_0559): Predicted gluconate TRAP family transporter, DctM subunit; gntX (CtesDRAFT_0558): Predicted gluconate TRAP family transporter, DctP subunit; edd (CtesDRAFT_0557): 6-phosphogluconate dehydratase (EC 4.2.1.12); eda (CtesDRAFT_0556): 2-keto-3-deoxygluconate 6-phosphate aldolase (EC 4.1.2.14).
- gntR. Sites: TTTGGATAGCGCTATCCGAT at -181 (score 6.3); TCCGGATAGCGCTATCATAA at -55 (score 6). Genes: gntR (CtesDRAFT_0562): Gluconate utilization transcriptional regulator GntR, LacI family.
